MNXR205520: reaction in the MetaNetX namespace

Reaction: 2-trans-cis,cis,cis,cis-4,8,11,14-eicosapentaenoyl-CoA (MNXM1560340) + H(+) (MNXM1) + NADPH (MNXM738702) = trans-3-cis-8,11,14-eicosatetraenoyl-CoA (MNXM1560361) + NADP(+) (MNXM5)
Mass and charge balanced.
Compounds:
- 2-trans-cis,cis,cis,cis-4,8,11,14-eicosapentaenoyl-CoA (MNXM1560340; vmhM:CE4795), C41H60N7O17P3S, charge -4, SMILES CCCCC/C=C/C/C=C/C/C=C/CC/C=C/C=C/C(=O)SCCN=C([O-])CCN=C([O-])[C@@H](O)C(C)(C)COP(=O)(O)OP(=O)(O)OC[C@@H]1O[C@H](N2C=NC3=C(N)N=CN=C32)[C@@H](O)[C@H]1OP(=O)([O-])[O-]
- H(+) (MNXM1; mnx:PROTON), H, charge 1, SMILES [H+]
- NADPH (MNXM738702; chebi:57783), C21H26N7O17P3, charge -4, SMILES NC(=O)C1=CN([C@@H]2O[C@H](COP(=O)([O-])OP(=O)([O-])OC[C@H]3O[C@@H](N4C=NC5=C4N=CN=C5N)[C@H](OP(=O)([O-])[O-])[C@@H]3O)[C@@H](O)[C@H]2O)C=CC1
- trans-3-cis-8,11,14-eicosatetraenoyl-CoA (MNXM1560361; vmhM:CE5116), C41H62N7O17P3S, charge -4, SMILES CCCCCC=CCC=CCC=CCCCCC=CC(=O)SCCN=C([O-])CCN=C([O-])C(O)C(C)(C)COP(=O)(O)OP(=O)(O)OCC1OC(N2C=NC3=C(N)N=CN=C32)C(O)C1OP(=O)([O-])[O-]
- NADP(+) (MNXM5; chebi:58349), C21H25N7O17P3, charge -3, SMILES NC(=O)C1=CC=C[N+]([C@@H]2O[C@H](COP(=O)([O-])OP(=O)([O-])OC[C@H]3O[C@@H](N4C=NC5=C4N=CN=C5N)[C@H](OP(=O)([O-])[O-])[C@@H]3O)[C@@H](O)[C@H]2O)=C1

The same reaction in each source database:
- VMH HMR_3446: h + Nicotinamide adenine dinucleotide phosphate - reduced + 2-trans-cis,cis,cis,cis-4,8,11,14-eicosapentaenoyl-CoA => Nicotinamide adenine dinucleotide phosphate + trans-3-cis-8,11,14-eicosatetraenoyl-CoA
- VMH RE2996X: h + Nicotinamide adenine dinucleotide phosphate - reduced + 2-trans-cis,cis,cis,cis-4,8,11,14-eicosapentaenoyl-CoA => Nicotinamide adenine dinucleotide phosphate + trans-3-cis-8,11,14-eicosatetraenoyl-CoA
